A KEGG ortholog group

## Pathways
Two-component system (map02020)
Bacterial chemotaxis (map02030)

## Functional classification
KEGG Orthology (KO) > Brite Hierarchies > Protein families: signaling and cellular processes > Two-component system
KEGG Orthology (KO) > Brite Hierarchies > Protein families: signaling and cellular processes > Bacterial motility proteins
Two-component system > CheA family > CheA-CheYBV (chemotaxis)
Bacterial motility proteins > Flagellar system > Chemotaxis proteins > Two component system proteins

The ortholog described above: two-component system, chemotaxis family, chemotaxis protein CheY
KEGG ortholog K03413
Symbol: cheY

## Genes in model organisms
Escherichia coli K-12 MG1655: cheY
Bacillus subtilis subsp. subtilis 168: cheY, yneI
Pseudomonas aeruginosa PAO1: PA0179, cheY

## Cross-references
COG: COG0784

## References
Szurmant H et al. Bacillus subtilis hydrolyzes CheY-P at the location of its action, the flagellar switch. J Biol Chem 278:48611-6 (2003) doi:10.1074/jbc.M306180200
Miller LD et al. Diversity in bacterial chemotactic responses and niche adaptation. Adv Appl Microbiol 66:53-75 (2009) doi:10.1016/S0065-2164(08)00803-4
